Curated chemical-gene interactions, Comparative Toxicogenomics Database
Organism: Canis lupus familiaris

Interactions in context:
- [the compound binds to and results in decreased activity of AHR protein] which results in decreased susceptibility to prochloraz (PMID 24389113)
- [the compound binds to and results in decreased activity of AHR protein] which results in decreased susceptibility to Tetrachlorodibenzodioxin (PMID 24389113)

Compound: 2-methyl-2H-pyrazole-3-carboxylic acid (2-methyl-4-o-tolylazophenyl)amide (MeSH C511621)
